miR-708-5p: a microRNA with emerging roles in cancer
miR-708-5p: a microRNA with emerging roles in cancer. Nicholas J. Monteleone, et al. Oncotarget. 2017 Sep 19;8(41):71292-71316. PMC5642637, Figure 2

(A) Pro-oncogenic signaling of CD44, NNAT, the PI3K pathway, and KPNA4. CD44 activates MAPK and PI3K signaling pathways, potentially suppressing CHOP expression. NNAT mitigates ER stress while KPNA4 shuttles pro-oncogenic transcription factors (NF-kB, NICD) into the nucleus. Collectively, CD44, NNAT, the PI3K pathway, and KPNA4 promote invasion, proliferation, and survival in prostate cancer. (B) Proposed metformin anti-tumorigenic activities. Metformin increases miR-708-5p expression, possibly by inhibiting PI3K signaling, which in turn derepresses CHOP. Increased CHOP expression potentially promotes miR-708-5p expression in prostate cancer cells. (C) Restoration of miR-708-5p (exogenous source/long term metformin treatment) suppresses various pro-oncogenic signaling pathways. miR-708-5p directly targets KPNA4 to suppress transcription factor shuttling. miR-708-5p suppression of NNAT results in exacerbated ER stress. ER stress may further propagate CHOP and miR-708-5p expression through the UPR. PI3K signaling is mitigated through miR-708-5p targeting of CD44 and AKT2. miR-708-5p activities culminate with decreased invasion, proliferation, and survival in prostate cancer cells. Black solid lines indicate activation (arrows) or suppression (blocks) while red solid lines indicate miR-708-5p targeting. Dotted lines represent loss of signaling within a pathway.

Automatic matches of the figure's words to Homo sapiens gene names (unchecked): CD44, KPNA4, NNAT
